GABRA3 (Homo sapiens): relations recorded in Comparative Toxicogenomics Database
This database curates links between chemicals and genes. Its gene-to-gene pairs are inferred by rule, often only because both genes are linked to the same chemical, so the cited papers may not show a direct effect.

GABRA3 has its state changed by AQP7 [PMID 11972053, 32406909]; AQP9 [PMID 11972053, 19341753, 32406909]; AS3MT [PMID 28537708, 32406909]; CTSL [PMID 23968587, 32406909]; GSTO1 [PMID 16930657, 32406909]; PNP [PMID 12928150, 19248796, 32406909]; SLCO1B1 [PMID 16479312, 32406909].
GABRA3 is affected by 17beta-estradiol [PMID 16000229]; Aflatoxin B2 alpha [PMID 30157460]; CGP 52608 [PMID 28238834]; aflatoxin B1 [PMID 27153756]; arsenite(3-) [PMID 32406909]; benzo[a]pyrene [PMID 27901495, 30157460]; benzo[e]pyrene [PMID 30157460]; ethylparaben [PMID 37690743]; methapyrilene [PMID 30157460]; paracetamol [PMID 29067470]; valproic acid [PMID 29154799].
GABRA3 is in a complex with G3BP1; RORA.